Temporal Expression of Peripheral Blood Leukocyte Biomarkers in a Macaca fascicularis Infection Model of Tuberculosis; Comparison with Human Datasets and Analysis with Parametric/Non-parametric Tools for Improved Diagnostic Biomarker Identification
Temporal Expression of Peripheral Blood Leukocyte Biomarkers in a Macaca fascicularis Infection Model of Tuberculosis; Comparison with Human Datasets and Analysis with Parametric/Non-parametric Tools for Improved Diagnostic Biomarker Identification. Sajid Javed, et al. PLoS One. 2016;11(5):e0154320. PMC4882019, F3

Heatmaps for each entities showing expression of key entities from microarray analyses across all animals in the study.

Possible Homo sapiens genes, matched automatically to the figure's text: CD163, CD93, PPBP, STAT1, KNG1, BIRC3, APOL6, CASP3, PLAC8, SOD2, CPVL, FOS
